# dTDP-4-dehydro-beta-L-rhamnose <=> dTDP-4-oxo-2,6-dideoxy-L-mannose
KEGG reaction R06445

Equation
dTDP-4-dehydro-beta-L-rhamnose <=> dTDP-4-oxo-2,6-dideoxy-L-mannose

Compounds
* dTDP-4-dehydro-beta-L-rhamnose (C00688, C16H24N2O15P2)
* dTDP-4-oxo-2,6-dideoxy-L-mannose (C11927, C16H24N2O14P2)

Substrate-product pairs
* dTDP-4-dehydro-beta-L-rhamnose / dTDP-4-oxo-2,6-dideoxy-L-mannose (RC00613)

Comment
* C-2 deoxygenase
